A mathematical model


Rules and equations
- alpO2 = alphaO2 * O2mole * 0.001
- Dissolved = (Wrbc * Hct + Wplasma * (1 - Hct)) * alpO2 * pO2
- SHbO2 = (pO2 / p50)^n / (1 + (pO2 / p50)^n)
- O2Hb = SHbO2 * O2capRBC
- TotO2 = Dissolved + O2Hb
- O2capRBC = O2capHb * Hct * HbRBC * 2.22222

Parameters
alphaO2 = 1.35e-06 mmol/(mmHg*ml); Hct = 0.4; Wrbc = 0.65; HbRBC = 0.15 g/ml; O2mole = 22400 ml/mol; f3; f2; n = 2.7; O2capHb = 1.34 ml/g; f1; pO2 mmHg; Wplasma = 0.94
p50 = 26.8 mmHg

This is BloodO2_Transient_0 (Physiome JSim model).



MODEL NUMBER: 0358 MODEL NAME: BloodO2_Transient SHORT DESCRIPTION: Oxygen content of Blood at 37C (time-dependent/transient oxygen flow), Hill model. DETAILED DESCRIPTION: This model shows the summation of Hb-bound and dissolved oxygen in blood as a transient process. Where the original model used the Hill equation to generate saturation curves as a function of the partial pressure of O2, this model shows the effect on saturation as the oxygen levels in the blood increase and decrease. Hematocrit can be varied. The water content of plasma and RBC are average values and will differ from states of over- or under-hydration, or hypo- or hyper-proteinemia. Other models may be subsituted for the Hill model for HbO saturations. The conditions assumed here are pH 7.4, pCO2 40 mmHg, Temperature 37C, and 2,3-DPG at 4.35 mM.
SHORTCOMINGS/GENERAL COMMENTS: Compare saturation curve with the more general formulation of Dash and Bassingthwaighte which accounts for CO2, pH, DPG, and Temperature:
Dash RK and Bassingthwaighte JB. Blood HbO2 and HbCO2 dissociation curves at varied O2, CO2, pH, 2,3-DPG and temperature levels. Ann Biomed Eng 32(12): 1676-1693, 2004.
This model is used in blood-tissue exchange models (convection-diffusion-reaction models as described by:
Dash RK and Bassingthwaighte JB. Simultaneous blood-tissue exchange of oxygen, carbon dioxide, bicarbonate and hydrogen ion. Ann Biomed Eng 34(7): 1129-1148. 2006.
KEY WORDS: hemoglobin, oxygen, carbon dioxide, saturation, Haldane, Bohr, acidity, pH, blood gases, Hill equation, solubility, cooperativity, Data
REFERENCES: Adair GS. The hemoglobin system. VI. The oxygen dissociation curve of hemoglobin. J Biol Chem 63: 529-545, 1925.
Dash RK and Bassingthwaighte JB. Blood HbO2 and HbCO2 dissociation curves at varied O2, CO2, pH, 2,3-DPG and temperature levels. Ann Biomed Eng 32(12): 1676-1693, 2004.
Dash RK and Bassingthwaighte JB. Simultaneous blood-tissue exchange of oxygen, carbon dioxide, bicarbonate and hydrogen ion. Ann Biomed Eng 34(7): 1129-1148. 2006.
Hill AV. The possible effects of the aggregation of the molecules of haemoglobin on its dissociation curves. J Physiol 40: iv-vii, 1910
Hill R: Oxygen dissociation curves of muscle hemoglobin. Proc Roy Soc Lond B 120: 472-480, 1936.
Roughton FJW, Deland EC, Kernohan JC, and Severinghaus JW: Some recent studies of the oxyhemoglobin dissociation curve of human blood under physiological conditions and the fitting of the Adair equation to the standard curve. In: Oxygen Affinity of Hemoglobin and Red Cell Acid Base Status. Proceedings of the Alfred Benzon Symposium IV Held at the Premises of the Royal Danish Academy of Sciences and Letters, Copenhagen 17-22 May, 1971, edited by Rorth M and Astrup P. Copenhagen: Munksgaard, 1972, p. 73-81.
Winslow RM, Swenberg M-L, Berger RL, Shrager RI, Luzzana M, Samaja M,and Rossi-Bernardi L: Oxygen equilibrium curve of normal human blood and its evaluation by Adair's equation. J Biol Chem 252: 2331-2337, 1977.
REVISION HISTORY: Original Author : JBB Date: Feb 2009 Revised for format and description 29dec09 Revised by : BEJ Date: 10/Jun/2010 Revision: 1) Update comments Revised by : JS Date: 17/April/2012 Revision: 1) Change from p02 base to time-base 2) Update comments Revised by BEJ: Date: 26/Feb/14: add keyword Data, copyright